homotaurine degradation

Source: MetaCyc pathway diagram

Processes:
1. 2-oxoglutarate + homotaurine => 3-sulfopropanal + glu
   catalysed by: GabT
2. 3-sulfopropanal + NAD(P)+ + H2O => NAD(P)H + 2 H+ + 3-sulfopropanoate
   catalysed by: NAD(P)+-dependent succinate semialdehyde dehydrogenase (inhibited by succinate semialdehyde)

Identifier: PWY-6321
